Candidate Mus musculus genes, from OCR of the figure and alias matching: Ppie, Gh, Cat3, Hc, H20, Ado, Ad, Acc

Caption: Highlight of reactions in Purine Synthesis (OAT1, Table ) and Bile Acid Synthesis (OAT3, Table ). Purine Synthesis: Reactions in the Purine Synthesis pathway that are not present in OAT1 WT models but are present in OAT1 KO are outlined. Fold change ratios of particular metabolites that were increased in OAT1 KO are presented next to their 3D bond-line molecular structures and include adenine, inosine, and IMP. Bile Acid Synthesis: A subset of the reactions that are present in the OAT3 knockout, but not the WT, are highlighted. Since the plasma concentration of choline is significantly higher in the OAT3 knockouts, the model pathways directly involving choline and choline-phospholipids were not increased (gray-shaded/opacified pathway at the base of the figure). Consistent with experimental data, however, pathways and metabolites with more complex, ring containing structures were identified in the OAT3 KO, including xoltetrol_m (3α,7α,12α,26-Tetrahydroxy-5β-cholestane) and thcholst_m (3α, 7α, 12α-Trihydroxy-5β-cholestan-26-al).
Paper: Drug transporters OAT1 and OAT3 have specific effects on multiple organs and gut microbiome as revealed by contextualized metabolic network reconstructions. Neema Jamshidi, et al. Sci Rep. 2022;12:18308. PMC9622871, F6
Pathway figure: Drug transporters OAT1 and OAT3 have specific effects on multiple organs and gut microbiome as revealed by contextualized metabolic network reconstructions
